# Id2 (inhibitor of DNA binding 2)

Organism: Mus musculus
Source: PhosphoSitePlus regulatory sites

Modified sites with a known effect (3):
- S5 phosphorylation: ___MKAFsPVRSVRK | function: intracellular localization | process: cell cycle regulation; apoptosis, altered; cell growth, altered | note: Phosphorylated Id2 is localized to the nucleus. | PMID 19609365
- S14 phosphorylation: VRSVRKNsLSDHSLG | process: neural plasticity; cell growth, induced; transcription, altered | PMID 34599103
- T27 phosphorylation: LGISRSKtPVDDPMS | function: molecular association, regulation | process: cell growth, inhibited | protein binding: VHL (disrupted) | PMID 26735018

Protein type: DNA-binding; Transcription, coactivator/corepressor
UniProt: P41136
